MIR522 (Homo sapiens): relations recorded in Comparative Toxicogenomics Database

MIR522 is affected by benzo[a]pyrene [PMID 27901495]; progesterone [PMID 22950660].